DDO: pathway-derived functional interactions
Reactome functional interaction network. Organism: Homo sapiens.

DDO is functionally linked, without direction, to [same complex, shared input] PEX10, PEX12, PEX13, PEX14, PEX2, PEX5.